Glucose metabolism in cells
Metabolic Pathways of the Warburg Effect in Health and Disease: Perspectives of Choice, Chain or Chance. Jorge S. Burns, et al. Int J Mol Sci. 2017 Dec;18(12):2755. PMC5751354, F1

Glucose metabolism in cells. Extracellular glucose enters the cell via GLUT, a glucose transporter protein, that facilitates transport through the lipid bilayer plasma membrane. Subsequently, glucose is metabolized by pathway enzymes including HK, hexokinase; G6PD, glucose-6-phospahate dehydrogenase; PGI, phosphoglucose isomerase; PFK, phosphofructokinase; ALDO, aldolase; TPI, triose phosphate isomerase; GAPDH, glyceraldehyde 3-phosphate dehydrogenase; PGK, phosphoglycerate kinase; PGAM, phosphoglycerate mutase; ENO, enolase; PK, pyruvate kinase. Mitochondrial metabolism regulatory enzyme PDK, Pyruvate dehydrogenase kinase, phosphorylates and inactivates pyruvate dehydrogenase, the first component of PDC, the pyruvate dehydrogenase complex converting Pyruvate to Acetyl-CoA. Oxidation of Acetyl-CoA by TCA, Tricarboxylic acid cycle chemical reactions in the matrix of the mitochondria releases stored energy. The TCA metabolite citrate can be exported outside mitochondria to be broken down into oxaloacetate and acetyl-CoA by the enzyme ACL, ATP citrate lyase. Cytosolic acetyl-CoA serves as a central intermediate in lipid metabolism. When oxygen is in short supply, LDH, lactate dehydrogenase converts pyruvate, the final product of glycolysis, to lactate. MCT, monocarboxylate transporter proteins allow lactate to traverse cell membranes. Solid purple arrows, metabolite transition pathways; thin solid black arrow, coenzyme transition; Dotted T-bar, inhibition.

Text mining of the figure suggests these Homo sapiens genes: G6PD, GAPDH, PDC
Text mining of the figure suggests these Mus musculus genes: Hk, Gapdh, pk, Pdc
